RHEA:34471: acryloyl-CoA reductase (NADH)

Enzyme classification: EC 1.3.1.95, acryloyl-CoA reductase (NADH)
Equation: propanoyl-CoA + NAD(+) = acryloyl-CoA + NADH + H(+)
Participants:
- propanoyl-CoA [propionyl-CoA(4−)]: CHEBI:57392; formula C24H36N7O17P3S, charge -4; SMILES CCC(=O)SCCNC(=O)CCNC(=O)[C@H](O)C(C)(C)COP(=O)([O-])OP(=O)([O-])OC[C@H]1O[C@@H](n2cnc3c(N)ncnc32)[C@H](O)[C@@H]1OP(=O)([O-])[O-]
- NAD(+) [NAD(1−)]: CHEBI:57540; formula C21H26N7O14P2, charge -1; SMILES NC(=O)c1ccc[n+]([C@@H]2O[C@H](COP(=O)([O-])OP(=O)([O-])OC[C@H]3O[C@@H](n4cnc5c(N)ncnc54)[C@H](O)[C@@H]3O)[C@@H](O)[C@H]2O)c1
- acryloyl-CoA [acryloyl-CoA(4−)]: CHEBI:57367; formula C24H34N7O17P3S, charge -4; SMILES C=CC(=O)SCCNC(=O)CCNC(=O)[C@H](O)C(C)(C)COP(=O)([O-])OP(=O)([O-])OC[C@H]1O[C@@H](n2cnc3c(N)ncnc32)[C@H](O)[C@@H]1OP(=O)([O-])[O-]
- NADH [NADH(2−)]: CHEBI:57945; formula C21H27N7O14P2, charge -2; SMILES NC(=O)C1=CN([C@@H]2O[C@H](COP(=O)([O-])OP(=O)([O-])OC[C@H]3O[C@@H](n4cnc5c(N)ncnc54)[C@H](O)[C@@H]3O)[C@@H](O)[C@H]2O)C=CC1
- H(+) [hydron]: CHEBI:15378; formula H, charge 1; SMILES [H+]
Reaction SMILES (left to right): CCC(=O)SCCNC(=O)CCNC(=O)[C@H](O)C(C)(C)COP(=O)([O-])OP(=O)([O-])OC[C@H]1O[C@@H](N2C=NC3=C2N=CN=C3N)[C@H](O)[C@@H]1OP(=O)([O-])[O-].NC(=O)C1=CC=C[N+]([C@@H]2O[C@H](COP(=O)([O-])OP(=O)([O-])OC[C@H]3O[C@@H](N4C=NC5=C4N=CN=C5N)[C@H](O)[C@@H]3O)[C@@H](O)[C@H]2O)=C1>>C=CC(=O)SCCNC(=O)CCNC(=O)[C@H](O)C(C)(C)COP(=O)([O-])OP(=O)([O-])OC[C@H]1O[C@@H](N2C=NC3=C2N=CN=C3N)[C@H](O)[C@@H]1OP(=O)([O-])[O-].NC(=O)C1=CN([C@@H]2O[C@H](COP(=O)([O-])OP(=O)([O-])OC[C@H]3O[C@@H](N4C=NC5=C4N=CN=C5N)[C@H](O)[C@@H]3O)[C@@H](O)[C@H]2O)C=CC1.[H+]
Status: approved, chemically balanced.
Gene Ontology function: GO:0043958 acryloyl-CoA reductase (NADH) activity
Cross-references: MetaCyc RXN-8568; KEGG R10161

Enzymes curated in Swiss-Prot (1 proteins, 1 organisms):
- Anaerotignum propionicum (Clostridium propionicum): acrC, Acryloyl-CoA reductase (NADH) (G3KIM8; experimental; PMID:12603323)

Literature: PMID:22810300, PMID:12603323
